Organism: Homo sapiens
Source: PanglaoDB, cell type

Members (20):
- CA4, CCK, GNAT3, GRM4, KCNH2, KCNQ1, MCOLN3, NR3C1, P2RX7, PKD2L1, PROX1, SV2B, SYP, TAS1R1, TAS1R2, TAS1R3, TAS2R20, TAS2R4, TRPM5, TRPM8

Category: Taste receptor cells